Reaction: UDP-alpha-D-galactose (MNXM1104754) + di-trans,octa-cis-undecaprenyl phosphate (MNXM1372532) = UMP (MNXM1104823) + alpha-D-Gal-PP-Und (MNXM1371468)
Mass and charge balanced.

The same reaction in each source database:
- MetaCyc: UDP-alpha-D-galactose + di-trans,octa-cis-undecaprenyl phosphate => alpha-D-Gal-PP-Und + UMP

Names: undecaprenyl-phosphate galactose phosphotransferase
EC numbers: 2.7.8.6 (undecaprenyl-phosphate galactose phosphotransferase)
Source identifiers: MetaCyc 2.7.8.6-RXN
MetaNetX MNXR197822
